Pathway figure: Retinoic acid synthesis and autoregulation mediate zonal patterning of vestibular organs and inner ear morphogenesis
Paper: Retinoic acid synthesis and autoregulation mediate zonal patterning of vestibular organs and inner ear morphogenesis. Kazuya Ono, et al. Development. 2020 Aug 1;147(15):dev192070. PMC7420839, F9
Candidate Homo sapiens genes, from OCR of the figure and alias matching: RDH10, ALDH1A3, CYP26B1
Candidate Mus musculus genes, from OCR of the figure and alias matching: Rdh10, Aldh1a3, Cyp26b1, ac

Caption: Retinoic acid signaling pathway in patterning of vestibular organs. (A) Summary of RA signaling pathway required for zonal patterning of vestibular organs. (B) A diagram illustrating the genes required for patterning individual zones of the vestibular organs. ac, anterior crista; lc, lateral crista; sm, saccular macula; um, utricular macula.
